ASB6: pathway-derived functional interactions
Reactome functional interaction network. Organism: Homo sapiens.

ASB6 is acted on by [catalysis] COPS2, COPS3, COPS4, COPS5, COPS6, COPS7A, COPS7B, COPS8, GPS1.
ASB6 is functionally linked, without direction, to [same complex, shared input] CAND1, CCDC22, COMMD1, DCUN1D1, NEDD8, UBE2F.
ASB6 is functionally linked, without direction, to [same complex] CUL5, ELOB, ELOC, RNF7.